Aminobenzoate degradation in Zea mays
Subsystem of Published model iRS1563, a genome-scale metabolic model of Zea mays. It holds 13 reactions and 64 genes.
The model file names no subsystems; reactions are grouped by the subsystem or pathway that their identifiers have in BiGG, VMH, KEGG or MetaCyc, so a group may be only a fragment of its pathway.

- ATP + CoA + Anthranilate ⇌ Diphosphate + AMP + H+ + Anthranilyl-CoA in the cytoplasm. Anthranilate:CoA ligase (AMP-forming), encoded by GRMZM2G026855.
- NADH + Oxygen + 2 H+ + 4-Aminobenzoate ⇌ H2O + NAD+ + CO2 + 4-Hydroxyaniline in the cytoplasm. 4-aminobenzoate,NADH:oxygen oxidoreductase (1-hydroxylating, decarboxylating), encoded by LOC100284572.
- Oxygen + H+ + (S)-4-Hydroxymandelate ⇌ CO2 + H2O2 + 4-Hydroxybenzaldehyde in the cytoplasm. (S)-2-Hydroxy-2-(4-hydroxyphenyl)acetate:oxygen 1-oxidoreductase, encoded by LOC100283590.
- H2O + 4-Nitrophenyl phosphate ⇌ Orthophosphate + H+ + 4-Nitrophenol in the cytoplasm. 4-Nitrophenyl phosphate phosphohydrolase, encoded by LOC100272552.
- H2O + NADP+ + Nitrite + p-Benzoquinone ⇌ NADPH + Oxygen + H+ + 4-Nitrophenol in the cytoplasm. rxn03571, encoded by LOC100273383.
- Oxygen + Reduced flavoprotein + Parathion ⇌ H2O + Sulfur + Oxidized flavoprotein + Paraoxon in the cytoplasm. Parathion,reduced-flavoprotein:oxygen oxidoreductase, encoded by LOC100279267.
- Oxygen + 2 H+ + 4-Nitrocatechol → H2O + Nitrite + Benzene-1,2,4-triol in the cytoplasm. rxn03577, encoded by LOC100282728.
- Benzene-1,2,4-triol → 2-Hydroxy-1,4-benzoquinone in the cytoplasm. rxn04668, encoded by LOC101060998.
- 2 H2O + Benzonitrile → NH3 + Benzoate in the cytoplasm. Nitrile aminohydrolase, encoded by LOC100282748.
- Oxygen + Phenylboronic acid → Phenol + Boric acid in the cytoplasm. rxn07511, no gene assigned.
- Oxygen + Aniline → NH3 + Catechol in the cytoplasm. aniline dioxygenase, encoded by LOC100283413 and LOC100284401 and LOC100192745 and LOC103633920 and LOC103633920 and LOC100170241 and LOC100192741 and LOC100279741 and GRMZM2G309063 and LOC100170245 and LOC100191855 and LOC100284255 and LOC100284284 and LOC100279342 and LOC100170243 and LOC103634508 and LOC103639085 and LOC100282735 and LOC100283731 and LOC103637558 and LOC100194137 and GRMZM2G103216 and LOC100283253 and LOC100193789 and GRMZM2G453855 and LOC100283953 and LOC101202705 and LOC100281972 and LOC100272559 and LOC100286223 and AC209755.3_FG003 and LOC100283749 and LOC100193988 and LOC100280476 and GRMZM2G024910 and LOC100284000 and LOC100285664 and GRMZM2G143210 and LOC103637497 and LOC100282389 and LOC100279472 and LOC100381933 and LOC100384282 and LOC100217233 and LOC100274688 and GRMZM2G053764 and LOC100502346 and LOC103639061 and LOC103636597.
- Oxygen + H+ + Nitrobenzene → Nitrite + Catechol in the cytoplasm. nitrobenzene 1,2-dioxygenase, encoded by LOC100382191.
- o-Hydroxylaminobenzoate ⇌ 3-Hydroxyanthranilate in the cytoplasm. rxn07544, encoded by LOC100279709 or LOC100283446 or LOC100284053 or AC198353.5_FG004 or LOC100274531 or LOC100273522 or LOC100283446.